resiniferatoxin
Homo sapiens, Comparative Toxicogenomics Database, MeSH C024353

Resiniferatoxin results in increased activity of protein:
- MAPK8, MAPK9 (PMID 9580328)

Resiniferatoxin binds to protein:
- TRPV1 (PMID 11606325)

Interactions in context:
- Cannabidiol inhibits the reaction [resiniferatoxin binds to TRPV1 protein] (PMID 11606325)
- Cannabidiol inhibits the reaction [[resiniferatoxin binds to TRPV1 protein] which results in increased uptake of Calcium] (PMID 11606325)
- resiniferatoxin binds to and results in increased activity of TRPV1 protein (PMID 16597917)
- [resiniferatoxin binds to and results in increased activity of TRPV1 protein] which results in increased abundance of Calcium (PMID 16597917)
- [resiniferatoxin binds to TRPV1 protein] which results in increased uptake of Calcium (PMID 11606325)

Effects on cell and tissue processes:
- resiniferatoxin results in increased apoptotic DNA fragmentation, in B-Lymphocytes, Cell Line (PMID 8891335)
- BCL2 protein inhibits the reaction [resiniferatoxin results in increased apoptotic process], in B-Lymphocytes, Cell Line (PMID 8891335)
- BCL2 protein inhibits the reaction [resiniferatoxin results in increased apoptotic process], in Myeloid Cells, Cell Line (PMID 8891335)
- coenzyme Q10 inhibits the reaction [resiniferatoxin results in increased apoptotic process], in B-Lymphocytes, Cell Line (PMID 8891335)
- Cyclosporine inhibits the reaction [resiniferatoxin results in increased apoptotic process], in B-Lymphocytes, Cell Line (PMID 8891335)
- resiniferatoxin results in increased apoptotic process, in Jurkat Cells (PMID 9580328)
- resiniferatoxin results in increased apoptotic process, in B-Lymphocytes, Cell Line (PMID 8891335)
- Tacrolimus inhibits the reaction [resiniferatoxin results in increased apoptotic process], in B-Lymphocytes, Cell Line (PMID 8891335)
- TF protein inhibits the reaction [resiniferatoxin results in increased apoptotic process], in B-Lymphocytes, Cell Line (PMID 8891335)
- resiniferatoxin results in decreased positive regulation of cell population proliferation, in Urinary Bladder, Epithelial Cells, Cell Line, Tumor (PMID 25451591)
- resiniferatoxin results in decreased positive regulation of mitochondrial membrane potential, in Urinary Bladder, Epithelial Cells, Cell Line, Tumor (PMID 25451591)
- resiniferatoxin results in increased positive regulation of necrotic cell death, in Urinary Bladder, Epithelial Cells, Cell Line, Tumor (PMID 25451591)
- resiniferatoxin results in increased regulation of cell cycle, in Urinary Bladder, Epithelial Cells, Cell Line, Tumor (PMID 25451591)
- resiniferatoxin results in decreased regulation of mitochondrial membrane potential, in Jurkat Cells (PMID 9580328)
- resiniferatoxin results in increased response to oxidative stress, in Jurkat Cells (PMID 9580328)
